# BH1940 regulon

Organism: Bacillus halodurans C-125
Source: RegPrecise 3
Regulator type: Transcription factor
Size: 2 genes in 2 operons
Method: comparative genomics reconstruction; positions are relative to the first gene's start codon

Regulated operons:
Operon BH0390
  Site: ATAATTGGTAC-(14)-ATAAGTGGTAC-(6)-CAACCAGTTCC at -142 (score 12.2)
  BH0390: Permease of the drug/metabolite transporter (DMT) superfamily
Operon putA
  Site: GAAAGTGGCTC-(14)-GAAAGTGGCTC-(6)-AATCCATTTTA at -95 (score 13)
  putA (BH1939): Proline dehydrogenase (EC 1.5.99.8) (Proline oxidase)

Regulator family: GntR/MocR
Regulator locus tag: BH1940
Regulog: BH1940 - Bacillales
